Organism: Mus musculus

Ligands in cell-cell communication lists:
Aplp1 (Amyloid beta precursor like protein 1): listed by ConnectomeDB2025; inferred from the human pair; PMID 34958801
Aplp2 (Amyloid beta precursor like protein 2): listed by ConnectomeDB2025; inferred from the human pair; PMID 34958801
App (Amyloid-beta precursor protein): listed by ConnectomeDB2025; PMID 31318883, 34958801
Ptprg (Receptor-type tyrosine-protein phosphatase gamma): listed by ConnectomeDB2025; most lists have ligand and receptor the other way round; PMID 20133774

Receptor: Cntn4
Protein name: Contactin-4